Rationale for the investigation of the CD31-TFPI-Tg or CD31-Hir-Tg mice
Endothelial cell-specific anticoagulation reduces inflammation in a mouse model of acute lung injury. Jian Lou, et al. Acta Pharmacol Sin. 2019 Jun;40(6):769-780. PMC6786365, Fig. 6

Rationale for the investigation of the CD31-TFPI-Tg or CD31-Hir-Tg mice. Tissue factor (TF) and downstream coagulation proteases can exert direct influences on the inflammatory cascade. Protease-activated receptor 1 (PAR1) has a cornerstone role in transforming coagulation protease activity into inflammatory signals and thrombin is the main ligand to PAR1. A predominant mechanism by which the fusion proteins, human tissue factor pathway inhibitor (hTFPI) or hirudin, inhibit inflammation is to inhibit the development of local chemokine gradients, particularly CCL2, which in vivo is dependent on thrombin signaling through endothelial cell (EC)-expressed PAR1. The fact that both strains showed the same protective response implies that the predominant effect of the hTFPI fusion protein is to inhibit thrombin generation

Automatic matches of the figure's words to Homo sapiens gene names (unchecked): CXCL1, CXCL2, CXCL10, CXCL9, CXCL6, CXCL11, CXCL5, CXCL14, CXCL3, CXCL8, PF4, PPBP, CXCL12, CXCL13, CCL2, FGB, FGG, FGA, PARL
